Cytokinins 9-N-glucoside biosynthesis

Organism: Oryza sativa
Source: Plant Reactome R-OSA-1119375; GO: cytokinin biosynthetic process (GO:0009691)

cytokinins 9-N-glucoside biosynthesis: Glycosylation of cytokinins at position 9-N
Developed by Gramene.org

Parent pathway: Hormone signaling, transport, and metabolism

Steps (the source gives no order):

Reaction 1: trans-zeatin+UDP-D-glucose->trans-zeatin-9-N-glucoside+UDP
trans-zeatin + UDP-Glc -> trans-zeatin-9-N-glucoside + UDP
Takes place in: cytosol
Catalyst: UDP glucosyltransferase, hexosyltransferase activity (EC 2.4.1)
Trans-zeatin is converted into trans-zeatin-9-N-glucoside by enzymatic activity of glucosyltransferase.
Where:
  UDP-Glc = UDP-alpha-D-glucose(2-)
  trans-zeatin-9-N-glucoside = 9-(alpha-D-glucosyl)-trans-zeatin
  UDP glucosyltransferase = any of cytokinin-N-glucosyltransferase (LOC_OS07G13800.1), cytokinin-N-glucosyltransferase 1 (LOC_OS03G60960.1), UDP-glucoronosyl and UDP-glucosyl transferase domain containing protein (LOC_OS07G13770.1) (Os07g0241500), flavonol-3-O-glycoside-7-O-glucosyltransferase 1 (LOC_OS01G08110.1) (Os01g0176200), flavonol-3-O-glycoside-7-O-glucosyltransferase 1 (LOC_OS01G08090.1), flavonol-3-O-glycoside-7-O-glucosyltransferase 1 (LOC_OS01G08100.1)

Reaction 2: dihydrozeatin+UDP-D-glucose->dihydrozeatin-9-N-glucoside+UDP
dihydrozeatin + UDP-Glc -> dihydrozeatin-9-N-glucoside + UDP
Takes place in: cytosol
Catalyst: UDP glucosyltransferase, hexosyltransferase activity (EC 2.4.1)
Dihydrozeatin is converted into dihydrozeatin-9-N-glucoside by enzymatic activity of glucosyltransferase.
Where:
  dihydrozeatin-9-N-glucoside = 9-(alpha-D-glucosyl)dihydrozeatin

Reaction 3: isopentenyladenine+UDP-D-glucose->isopentenyladenine-9-N-glucoside+UDP
isopentenyladenine + UDP-Glc -> isopentenyladenine-9-N-glucoside + UDP
Takes place in: cytosol
Catalyst: UDP glucosyltransferase, hexosyltransferase activity (EC 2.4.1)
Isopentenyladenine is converted into isopentenyladenine-9-N-glucoside by enzymatic activity of glucosyltransferase.
Where:
  isopentenyladenine = N(6)-dimethylallyladenine
  isopentenyladenine-9-N-glucoside = 9-(alpha-D-glucosyl)-N(6)-isopentenyladenine

Reaction 4: benzyladenine+UDP-D-glucose->benzyladenine-9-N-glucoside+UDP
benzyladenine + UDP-Glc -> benzyladenine-9-N-glucoside + UDP
Takes place in: cytosol
Catalyst: UDP glucosyltransferase, hexosyltransferase activity (EC 2.4.1)
Benzyladenine is converted into benzyladenine-9-N-glucoside by enzymatic activity of glucosyltransferase.
Where:
  benzyladenine = N-benzyladenine
  benzyladenine-9-N-glucoside = N-benzyl-9-(alpha-D-glucosyl)adenine

Reaction 5: kinetin+UDP-D-glucose->kinetin-9-N-glucoside+UDP
kinetin + UDP-Glc -> kinetin-9-N-glucoside + UDP
Takes place in: cytosol
Catalyst: UDP glucosyltransferase, hexosyltransferase activity (EC 2.4.1)
Kinetin is converted into kinetin-9-N-glucoside by enzymatic activity of glucosyltransferase.
Where:
  kinetin-9-N-glucoside = 9-(alpha-D-glucosyl)kinetin

Reaction 6: cis-zeatin+UDP-D-glucose->cis-zeatin-9-N-glucoside+UDP
cis-zeatin + UDP-Glc -> cis-zeatin-9-N-glucoside + UDP
Takes place in: cytosol
Catalyst: UDP glucosyltransferase, hexosyltransferase activity (EC 2.4.1)
Cis-zeatin is converted into cis-zeatin-9-N-glucoside by enzymatic activity of glucosyltransferase.
Where:
  cis-zeatin-9-N-glucoside = 9-(alpha-D-glucosyl)-cis-zeatin

Genes (6): LOC_OS01G08090, LOC_OS01G08100, LOC_OS03G60960, LOC_OS07G13800, Os01g0176200, Os07g0241500